Receptor tyrosine-protein kinase erbB-4 (gene ERBB4, UniProt Q15303, HMDBP01376, locus 2q33.3-q34); also called 4ICD, E4ICD, ERBB4 intracellular domain, Proto-oncogene-like protein c-ErbB-4, Tyrosine kinase-type cell surface receptor HER4, p180erbB4, s80HER4

Organism: Homo sapiens
Type: enzyme
EC: 2.7.10.1
Location: ERBB4 intracellular domain:Nucleus
General function: Involved in transmembrane receptor protein tyrosine kinase activity
Specific function: Specifically binds and is activated by neuregulins, NRG- 2, NRG-3, heparin-binding EGF-like growth factor, betacellulin and NTAK. Interaction with these factors induces cell differentiation. Not activated by EGF, TGF-A, and amphiregulin. The C-terminal fragment (CTF) of isoform JMA-A CYT-2 (containing E4ICD2) can stimulate transcription in the presence of YAP1. ERBB4 intracellular domain is involved in the regulation of cell growth. Conflicting reports are likely due at least in part to the opposing effects of the isoform-specific and nuclear-translocated ERBB4 intracellular domains (E4ICD1 and E4ICD2). Overexpression studies in epithelium show growth inhibition using E4ICD1 and increased proliferation using E4ICD2. E4ICD2 has greater in vitro kinase activity than E4ICD1. The kinase activity is required for the nuclear translocation of E4ICD2
Domains: Pkinase_Tyr (PF07714), Furin-like (PF00757), Recep_L_domain (PF01030)

Associated metabolites:
Adenosine triphosphate; ADP

Gene Ontology:
Component: cell part; membrane; membrane part; intrinsic to membrane; integral to membrane
Function: protein kinase activity; protein tyrosine kinase activity; transmembrane receptor protein tyrosine kinase activity; receptor signaling protein tyrosine kinase activity; protein binding; atp binding; binding; catalytic activity; transferase activity; transferase activity, transferring phosphorus-containing groups; kinase activity; purine nucleoside binding; adenyl nucleotide binding; adenyl ribonucleotide binding; nucleoside binding
Process: phosphorus metabolic process; transmembrane receptor protein tyrosine kinase signaling pathway; enzyme linked receptor protein signaling pathway; peptidyl-tyrosine phosphorylation; cellular metabolic process; metabolic process; protein amino acid phosphorylation; phosphate metabolic process; phosphorylation; cell surface receptor linked signaling pathway; signaling pathway; signaling

References:
PMID 15489334, PMID 18083107, PMID 17344846, PMID 12939402, PMID 8383326, PMID 9334263, PMID 10744726, PMID 10725395, PMID 11390655, PMID 12807903, PMID 16061658, PMID 15746097, PMID 16815842, PMID 16251361, PMID 17638867, PMID 17486069, PMID 19193720, PMID 19561640, PMID 16203964